MNXR134929: 14-methyl-trans-pentadec-2-enoyl-ACP:NADP+ oxidoreductase (A-specific)

Reaction: NADP(+) + 14-methyl-pentadecanoyl-ACP = NADPH + 14-methyl-trans-pentadec-2-enoyl-ACP
Not balanced or not checked.
Compounds:
- NADP(+) (MNXM5; chebi:58349), C21H25N7O17P3, charge -3, SMILES NC(=O)C1=CC=C[N+]([C@@H]2O[C@H](COP(=O)([O-])OP(=O)([O-])OC[C@H]3O[C@@H](N4C=NC5=C4N=CN=C5N)[C@H](OP(=O)([O-])[O-])[C@@H]3O)[C@@H](O)[C@H]2O)=C1
- 14-methyl-pentadecanoyl-ACP (MNXM8023; seedM:cpd11569)
- NADPH (MNXM738702; chebi:57783), C21H26N7O17P3, charge -4, SMILES NC(=O)C1=CN([C@@H]2O[C@H](COP(=O)([O-])OP(=O)([O-])OC[C@H]3O[C@@H](N4C=NC5=C4N=CN=C5N)[C@H](OP(=O)([O-])[O-])[C@@H]3O)[C@@H](O)[C@H]2O)C=CC1
- 14-methyl-trans-pentadec-2-enoyl-ACP (MNXM8025; seedM:cpd11568)
EC numbers: 1.3.1.0

The same reaction in each source database:
- ModelSEED rxn05432 (14-methyl-trans-pentadec-2-enoyl-ACP:NADP+ oxidoreductase (A-specific)): NADPH + H+ + 14-methyl-trans-pentadec-2-enoyl-ACP = NADP + 14-methyl-pentadecanoyl-ACP
